Pathway figure: Amino acid biosynthesis and metabolism pathway in U
Paper: Comparative whole-genome analysis reveals artificial selection effects on Ustilago esculenta genome. Zihong Ye, et al. DNA Res. 2017 Dec;24(6):635-648. PMC5726479, F9

Caption: Amino acid biosynthesis and metabolism pathway in U. esculenta. Based on the amino acid biosynthesis and metabolism pathway in plants and fungi, the putative amino acid biosynthesis and metabolism pathway map of U. esculenta was drawn. Sets of genes encoding biosynthetic and degradative enzymes, which showed differences in the genome of U. maydis, U. esculenta and Z. latifolia, were marked in blue box. Therein, the red genes ID in the box filled with yellow indicated the genes cannot find in U. esculenta, the red genes ID in the box with white bottom colour showed the genes only can find in Z. latifolia, while the green genes ID indicated the genes cannot find in U. maydis. All the genes marked with * means the up-regulated expression during stem swollen progress based on transcriptome sequencing data basic analysis.
